Curated chemical-gene interactions, Comparative Toxicogenomics Database
Organism: Rattus norvegicus

The compound results in increased expression of mRNA:
- Cat, Cyp1a1, Gsta2 (PMID 30974155)
- Camk2a, Camk2b (PMID 24717766)

The compound results in increased expression of protein:
- Camk2b, Nefh (PMID 24717766)
- Cat (PMID 30974155)

The compound results in decreased expression of protein:
- Gap43, Tuba3a (PMID 24717766)
- Cyp1a1 (PMID 30974155)

The compound results in decreased expression of mRNA:
- Gap43, Nefh, Tuba3a (PMID 24717766)

The compound results in increased phosphorylation of protein:
- H2ax (PMID 38301995)

Effects on cell and tissue processes:
- the compound results in decreased lysine decarboxylase activity, in PC12 Cells (PMID 25264276)
- the compound results in increased negative regulation of cell population proliferation, in Hepatocytes, Cell Line, Tumor (PMID 30974155)
- the compound results in decreased neuron projection, in PC12 Cells (PMID 24717766)
- the compound results in decreased positive regulation of apoptotic process, in PC12 Cells (PMID 24717766)
- the compound results in increased positive regulation of cell population proliferation, in Kidney, Kidney Medulla (PMID 38301995)
- the compound affects positive regulation of glutathione peroxidase activity, in Hepatocytes, Cell Line, Tumor (PMID 30974155)

Compound: tris(chloroethyl)phosphate (MeSH C031324)
